Equation: tartrate + NAD(+) = 2-hydroxy-3-oxosuccinate + NADH + H(+)
Left side:
- tartrate [2,3-dihydroxybutanedioate]: CHEBI:30929; formula C4H4O6, charge -2; SMILES O=C([O-])C(O)C(O)C(=O)[O-]
- NAD(+) [NAD(1−)]: CHEBI:57540; formula C21H26N7O14P2, charge -1; SMILES NC(=O)c1ccc[n+]([C@@H]2O[C@H](COP(=O)([O-])OP(=O)([O-])OC[C@H]3O[C@@H](n4cnc5c(N)ncnc54)[C@H](O)[C@@H]3O)[C@@H](O)[C@H]2O)c1
Right side:
- 2-hydroxy-3-oxosuccinate [2-hydroxy-3-oxosuccinate(2−)]: CHEBI:58265; formula C4H2O6, charge -2; SMILES O=C([O-])C(=O)C(O)C(=O)[O-]
- NADH [NADH(2−)]: CHEBI:57945; formula C21H27N7O14P2, charge -2; SMILES NC(=O)C1=CN([C@@H]2O[C@H](COP(=O)([O-])OP(=O)([O-])OC[C@H]3O[C@@H](n4cnc5c(N)ncnc54)[C@H](O)[C@@H]3O)[C@@H](O)[C@H]2O)C=CC1
- H(+) [hydron]: CHEBI:15378; formula H, charge 1; SMILES [H+]
Reaction SMILES (left to right): O=C([O-])C(O)C(O)C(=O)[O-].NC(=O)C1=CC=C[N+]([C@@H]2O[C@H](COP(=O)([O-])OP(=O)([O-])OC[C@H]3O[C@@H](N4C=NC5=C4N=CN=C5N)[C@H](O)[C@@H]3O)[C@@H](O)[C@H]2O)=C1>>O=C([O-])C(=O)C(O)C(=O)[O-].NC(=O)C1=CN([C@@H]2O[C@H](COP(=O)([O-])OP(=O)([O-])OC[C@H]3O[C@@H](N4C=NC5=C4N=CN=C5N)[C@H](O)[C@@H]3O)[C@@H](O)[C@H]2O)C=CC1.[H+]
Status: approved, chemically balanced.
General form of 1 reaction(s):
- (2R,3S)-tartrate + NAD(+) = 2-hydroxy-3-oxosuccinate + NADH + H(+) (RHEA:16457)

Enzymes curated in Swiss-Prot (7 proteins, 3 organisms):
- Pseudomonas putida (Arthrobacter siderocapsulatus): (Q51945; experimental; PMID:2184888)
- Bacillus subtilis (strain 168): ycsA (P42958; by similarity)
- Gillisella vitis (Agrobacterium vitis): ttuC' (O34295; by similarity); ttuC' (O34296; by similarity); ttuC (P70787; by similarity); ttuC' (P70792; by similarity); ttuC (Q44471; by similarity)

Literature: PMID:16846243, PMID:20516620, PMID:2184888

Enzyme classification: EC 1.1.1.93, tartrate dehydrogenase
Comment: Published in: "Tartrate dehydrogenase, an enzyme with multiple catalytic activities" Tipton, P.A.; Protein Pept. Lett. 7, 323-332 (2000)
Rhea entry RHEA:18853.
